4,4'-Dihydroxy-alpha-methylstilbene (cpd09483) in ModelSEED biochemistry

formula C15H14O2, charge 0, mass 226.0; SMILES C/C(=C\c1ccc(O)cc1)c1ccc(O)cc1; InChIKey PMNXCGMIMVLCRP-ZHACJKMWSA-N

Synonyms: 4,4'-(1E)-prop-1-ene-1,2-diyldiphenol

KEGG C13632; MetaCyc CPD-18837

Formed in:
- 1,2-Bis(4-hydroxyphenyl)-2-propanol <=> H2O + 4,4'-Dihydroxy-alpha-methylstilbene (rxn04694, EC 4.2.1.-)
Consumed in:
- O2 + 4,4'-Dihydroxy-alpha-methylstilbene => p-Hydroxybenzaldehyde + 4'-Hydroxyacetophenone (rxn04695, EC 1.3.-.-)
- H2O + O2 + 4,4'-Dihydroxy-alpha-methylstilbene => H+ + 4-Hydroxybenzoate + S-1-(4-hydroxyphenyl)-ethanol (rxn46742)